Relations of Homo sapiens IL26 in Comparative Toxicogenomics Database, through Pathway Commons

IL26 is affected by 2,2',5,5'-tetrachlorobiphenyl [PMID 36804509]; Arsenic Trioxide [PMID 26705709]; benzo[a]pyrene [PMID 27901495]; bis(2-chloroethyl) sulfide [PMID 33491125]; cadmium atom [PMID 35301059]; nickel atom [PMID 25583101]; paracetamol [PMID 26690555]; pentanal [PMID 26079696]; prostaglandin E2 [PMID 19273625].